# Pak3 (p21 (RAC1) activated kinase 3)

Organism: Gallus gallus
Source: PhosphoSitePlus kinase-substrate dataset
Notation: residue and position, then seven residues on each side, with modifiable residues in lower case

Substrates (1):
- CALD1 (caldesmon 1): S702 GLKVGVSsRINEWLT in Caldesmon (in vitro, mouse kinase); S672 EGVRNIKsMWEKGNV in Caldesmon (in vitro, mouse kinase)
